MNXR166293: nucleoside-triphosphate phosphatase

Reaction: a ribonucleoside 5'-triphosphate + H2O = a ribonucleoside 5'-diphosphate + phosphate
Not balanced or not checked.
EC numbers: 3.6.1.15 (nucleoside-triphosphate phosphatase)

The same reaction in each source database:
- Rhea 23680: a ribonucleoside 5'-triphosphate + H2O = a ribonucleoside 5'-diphosphate + phosphate + H(+)
